Enzyme: carboxypeptidase M
EC 3.4.17.12
Class: Hydrolases > Acting on peptide bonds (peptidases) > Metallocarboxypeptidases
Also called: CPM

Reaction
  Cleavage of C-terminal arginine or lysine residues from polypeptides

Comment
  A membrane-bound enzyme optimally active at neutral pH. In peptidase family M14 (carboxypeptidase A family)

Orthologs
  carboxypeptidase M (CPM, K01296): human CPM

History
  EC 3.4.17.12 created 1992

References
  Skidgel RA. Basic carboxypeptidases: regulators of peptide hormone activity. Trends Pharmacol Sci 9:299-304 (1988) PMID:3074547
  Deddish PA et al. Enhanced Co2+ activation and inhibitor binding of carboxypeptidase M at low pH. Similarity to carboxypeptidase H (enkephalin convertase). Biochem J 261:289-91 (1989) PMID:2775217
  Skidgel RA et al. Human carboxypeptidase M. Purification and characterization of a membrane-bound carboxypeptidase that cleaves peptide hormones. J Biol Chem 264:2236-41 (1989) PMID:2914904
